MNXR184989: reaction in the MetaNetX namespace

Reaction: D-galactose + a non galactosylated galactose acceptor = Beta-D-Galactosides + H2O
Not balanced or not checked.
Compounds:
- D-galactose (MNXM1108176; chebi:4139), C6H12O6, charge 0, SMILES OC[C@H]1OC(O)[C@H](O)[C@@H](O)[C@H]1O
- a non galactosylated galactose acceptor (MNXM96280; metacycM:Non-Galactosylated-Galactose-Acceptors), H4O*, charge 0, SMILES [H]O[*]([H])([H])[H]
- Beta-D-Galactosides (MNXM491863; seedM:cpd22447), C6H11O6*, charge 0, SMILES [*]O[C@@H]1O[C@H](CO)[C@H](O)[C@H](O)[C@H]1O
- H2O (WATER; mnx:WATER), H2O, charge 0, SMILES [H]O[H]

The same reaction in each source database:
- ModelSEED rxn43146: H2O + Beta-D-Galactosides = Galactose + Non-Galactosylated-Galactose-Acceptors
